Pathway figure: Estrogen regulates cell adhesion and polarization signaling pathway of osteoclasts
Paper: Proteomic Analysis of Estrogen-Mediated Signal Transduction in Osteoclasts Formation. Qi Xiong, et al. Biomed Res Int. 2015;2015:596789. PMC4450280, F7
Automatic matches of the figure's words to Homo sapiens gene names (unchecked): MYL6, ROCK1, RHOA, ROCK2, RHOB, ITGB1, ITGB7, ITGB2, ITGB8, ITGB3, ITGB4, RAC1, CDC42, ITGB5, RAC2, RAC3, ITGB6, CRK, BCAR1, RAPGEF1, MAPK8, RAP1A, JUN, CRKL, MAPK9, RAP1B
Automatic matches of the figure's words to Mus musculus gene names (unchecked): Myl6, Rock1, Rhoa, Rock2, Rhob, Itgb1, Itgb7, Itgb2, Itgb8, Itgb3, Itgb4, Rac1, Cdc42, Itgb5, Rac2, Rac3, Itgb6, Crk, Bcar1, Rapgef1, Mapk8, Rap1a, Jun, Crkl, Mapk9, Rap1b

Caption: Estrogen regulates cell adhesion and polarization signaling pathway of osteoclasts. Grey boxes indicate proteins not identified in our study; green boxes indicate downregulated proteins; red boxes indicate upregulated proteins.
